2-Aminoisobutyric acid (cpd02302) in ModelSEED biochemistry

formula C4H9NO2, charge 0, mass 103.0; SMILES CC(C)([NH3+])C(=O)[O-]; InChIKey FUOOLUPWFVMBKG-UHFFFAOYSA-N

Synonyms: 2-Amino-2-methylpropanoate; 2-amino-2-methylpropanoate; 2-amino-2-methylpropanoic acid; 2-aminoisobutanoate; 2-aminoisobutyrate; 2-methylalanine

KEGG C03665; MetaCyc CPD-17880

Consumed in:
- ATP + 2-Aminoisobutyric acid + ACP <=> PPi + AMP + CPD-17882 (rxn41697)
- Pyruvate + H+ + 2-Aminoisobutyric acid => CO2 + L-Alanine + Acetone (rxn60210)